Regulation of Telomerase

Organism: Homo sapiens
Source: NCI-Nature Pathway Interaction Database telomerasepathway

Outcomes:
- ubiquitin-dependent protein catabolic process: activators (+): HPV-16 E6/E6AP/NFX1/SIN3/HDAC complex
- regulation of telomere maintenance: inhibited by: TRF1 dimer
- regulation of telomere maintenance: activators (+): telomeric DNA binding
- positive regulation of telomere maintenance: activators (+): TRF1/Tankyrase1
- DNA damage response signal transduction by p53 class mediator resulting in induction of apoptosis: activators (+): telomeric DNA binding
- DNA damage response signal transduction by p53 class mediator resulting in induction of apoptosis: activators (+): ATM {active, O-phospho-L-serine at 1981}
- cell cycle: activators (+): Erk1-2-active (MAPK3) {active}

Steps (the source gives no order; links and order are inferred where one step's product is used by another):

1. Complex assembly
Inputs: ER alpha (ESR1) + Oestrogen
Outputs: ER alpha/Oestrogen {active}
Where:
  ER alpha/Oestrogen {active} = complex of 2 Oestrogen, 2 ER alpha (ESR1)
References, PMID: 15048073
Leads to: step 2

2. Transport with reaction
Inputs: Akt1 [cytoplasm]
Outputs: Akt1 {active, O-phospho-L-threonine at 308, O-phospho-L-serine at 473, O4'-phospho-L-tyrosine at 474} [plasma membrane]
Catalysed by: ER alpha/Oestrogen {active}
References, PMID: 15048073
Leads to: step 20, step 21, step 22

3. Complex assembly
Inputs: TERT + TER (RNA)
Outputs: Telomerase catalytic core complex
Where:
  Telomerase catalytic core complex = complex of TERT, TER (RNA)
Leads to: step 4

4. Complex assembly
Inputs: HSP90 (HSP90AA1) + Telomerase catalytic core complex + Dyskerin (DKC1) + p23 (PTGES3)
Outputs: Telomerase {form 2}
Where:
  Telomerase {form 2} = complex of HSP90 (HSP90AA1), p23 (PTGES3), 2 TERT, Dyskerin (DKC1), 2 TER (RNA)
References, PMID: 11274138, 16508638, 12135483
Leads to: step 5, step 6, step 7, step 8, step 9, step 10, step 11, step 12, step 13

5.
Inputs: Telomerase {form 2}
Outputs: Telomerase {active, form 2}
Catalysed by: PKC isoenzymes (PRKCA)
Where:
  Telomerase {active, form 2} = complex of HSP90 (HSP90AA1), p23 (PTGES3), Dyskerin (DKC1), 2 TERT {phosphorylated residue}, 2 TER (RNA)
References, PMID: 16508638, 9837921

6. Complex assembly
Inputs: Nucleolin + Telomerase {form 2}
Outputs: Telomerase/Nucleolin
Where:
  Telomerase/Nucleolin = complex of HSP90 (HSP90AA1), p23 (PTGES3), 2 TERT, Dyskerin (DKC1), Nucleolin, 2 TER (RNA)
References, PMID: 15371412

7. Complex assembly
Inputs: hEST1B (SMG5) + Telomerase {form 2}
Outputs: Telomerase/EST1B {active}
Where:
  Telomerase/EST1B {active} = complex of HSP90 (HSP90AA1), p23 (PTGES3), 2 TERT, Dyskerin (DKC1), hEST1B (SMG5), 2 TER (RNA)
References, PMID: 12676087, 12699629

8. Complex assembly
Inputs: hEST1A (SMG6) + Telomerase {form 2}
Outputs: Telomerase/EST1A {active}
Where:
  Telomerase/EST1A {active} = complex of HSP90 (HSP90AA1), p23 (PTGES3), 2 TERT, Dyskerin (DKC1), hEST1A (SMG6), 2 TER (RNA)
References, PMID: 12676087, 12699629

9. Complex assembly
Inputs: 911 complex + Telomerase {form 2}
Outputs: Telomerase/911 {active}
Where:
  911 complex = complex of Rad1, Hus1, Rad9 (RAD9A)
  Telomerase/911 {active} = complex of HSP90 (HSP90AA1), p23 (PTGES3), 2 TERT, Rad1, Dyskerin (DKC1), Hus1, Rad9 (RAD9A), 2 TER (RNA)
References, PMID: 16890531

10.
Inputs: Telomerase {form 2}
Outputs: Telomerase {inactive, form 1}
Catalysed by: Pif1
Activators (+): the process telomeric DNA binding
Where:
  Telomerase {inactive, form 1} = complex of HSP90 (HSP90AA1), p23 (PTGES3), 2 TERT, Dyskerin (DKC1), 2 TER (RNA)
References, PMID: 16522649

11. Complex assembly
Inputs: PinX1 + Telomerase {form 2}
Outputs: Telomerase/PinX1 {inactive}
Where:
  Telomerase/PinX1 {inactive} = complex of HSP90 (HSP90AA1), p23 (PTGES3), 2 TERT, 4 PinX1, Dyskerin (DKC1), 2 TER (RNA)
References, PMID: 15381700

12.
Inputs: Telomerase {form 2}
Outputs: Telomerase {active, form 1}
Catalysed by: HPV-16 E6/E6AP
Where:
  Telomerase {active, form 1} = complex of HSP90 (HSP90AA1), p23 (PTGES3), 2 TERT {O-phospho-L-serine}, Dyskerin (DKC1), 2 TER (RNA)
  HPV-16 E6/E6AP = complex of HPV-16 E6, E6AP (UBE3A)
References, PMID: 16869756, 15655249

13. Complex assembly
Inputs: hnRNP C1/C2 (HNRNPC) + Telomerase {form 2}
Outputs: Telomerase/hnRNP C1/C2
Where:
  Telomerase/hnRNP C1/C2 = complex of HSP90 (HSP90AA1), p23 (PTGES3), 2 TERT, Dyskerin (DKC1), 2 TER (RNA), hnRNP C1/C2 (HNRNPC)
References, PMID: 11074006

14.
Inputs: Smad3
Outputs: Smad3 {active, O-phospho-L-serine}
Catalysed by: TGFB1/TGF beta receptor Type II {active}
Where:
  TGFB1/TGF beta receptor Type II {active} = complex of TGFB1, TGF bet receptor Type II (TGFB1)
References, PMID: 16785237
Leads to: step 15

15. Complex assembly
Inputs: MYC [nucleus] + Smad3 {active, O-phospho-L-serine}
Outputs: Smad3/MYC {active}
Where:
  Smad3/MYC {active} = complex of Smad3 {O-phospho-L-serine}, MYC
References, PMID: 16785237
Leads to: step 16

16. Gene expression
Product: TERT
Inhibited by: Smad3/MYC {active}
References, PMID: 16785237

17. Gene expression
Product: p27Kip1 (CDKN1B)
Activators (+): IFN-gamma/IRF1
Where:
  IFN-gamma/IRF1 = complex of IRF1, IFN-gamma (IFNG)
References, PMID: 15710386
Leads to: step 18

18.
Inputs: Telomerase {form 1}
Outputs: Telomerase {inactive, form 2}
Inhibited by: IFN-gamma/IRF1 | p27Kip1 (CDKN1B)
Where:
  Telomerase {form 1} = complex of p23 (PTGES3), 2 TERT, Hsp90 (HSP90AA1), Dyskerin (DKC1), 2 TER (RNA)
  Telomerase {inactive, form 2} = complex of p23 (PTGES3), 2 TERT, Hsp90 (HSP90AA1), Dyskerin (DKC1), 2 TER (RNA)
References, PMID: 15710386

19. Transport with reaction
Inputs: Akt1 [cytoplasm]
Outputs: Akt1 {active, O-phospho-L-threonine at 308, O-phospho-L-serine at 473, O4'-phospho-L-tyrosine at 474} [plasma membrane]
Catalysed by: IL2 [extracellular region]
References, PMID: 15843522
Leads to: step 20, step 21, step 22

20. Complex assembly
Inputs: mTOR + Telomerase {form 1} + p70S6K (RPS6KB1) [cytoplasm] + Akt1 {active, O-phospho-L-threonine at 308, O-phospho-L-serine at 473, O4'-phospho-L-tyrosine at 474} [plasma membrane]
Outputs: Telomerase/AKT1/mTOR/p70S6K {active}
Catalysed by: IL2 [extracellular region]
Where:
  Telomerase/AKT1/mTOR/p70S6K {active} = complex of mTOR, HSP90 (HSP90AA1), p23 (PTGES3), 2 TERT, Dyskerin (DKC1), p70S6K (RPS6KB1), Akt1 {active, O-phospho-L-threonine at 308, O-phospho-L-serine at 473, O4'-phospho-L-tyrosine at 474}, 2 TER (RNA)
References, PMID: 12586360

21. Complex assembly
Inputs: TERT + NF kappa B1 p50 (NFKB1) + 14-3-3 E (YWHAE)
Outputs: TERT/NF kappa B1/14-3-3
Catalysed by: Akt1 {active, O-phospho-L-threonine at 308, O-phospho-L-serine at 473, O4'-phospho-L-tyrosine at 474} [plasma membrane]
Where:
  TERT/NF kappa B1/14-3-3 = complex of NF kappa B1 p50 (NFKB1), TERT {O-phospho-L-serine at 824}, 14-3-3 E (YWHAE)
References, PMID: 10224060

22. Gene expression
Product: TERT
Activators (+): Akt1 {active, O-phospho-L-threonine at 308, O-phospho-L-serine at 473, O4'-phospho-L-tyrosine at 474} [plasma membrane]
References, PMID: 15843522, 15048073

23. Complex assembly
Inputs: 2 TRF1 (TERF1)
Outputs: TRF1 dimer
Where:
  TRF1 dimer = complex of 2 TRF1 (TERF1)
References, PMID: 9130722
Leads to: regulation of telomere maintenance

24. Complex assembly
Inputs: NFX1/SIN3/HDAC complex + HPV-16 E6/E6AP
Outputs: HPV-16 E6/E6AP/NFX1/SIN3/HDAC complex
Where:
  NFX1/SIN3/HDAC complex = complex of HDAC1, SAP30, SIN3b, NFX1-91 (ZNFX1), RBBP4, SIN3a, SAP18, HDAC2, RBBP7
  HPV-16 E6/E6AP/NFX1/SIN3/HDAC complex = complex of HDAC1, HPV-16 E6, SAP30, SIN3b, E6AP (UBE3A), NFX1-91 (ZNFX1) {ubiquitinylated lysine}, RBBP4, SAP18, SIN3a, HDAC2, RBBP7
References, PMID: 16869756, 15655249
Leads to: ubiquitin-dependent protein catabolic process

25.
Inputs: Erk1-2
Outputs: Erk1-2-active (MAPK3) {active}
Catalysed by: IL2 [extracellular region]
Where:
  Erk1-2 = any of Erk1 (MAPK3), Erk2 (MAPK1)
  Erk1-2-active (MAPK3) {active} = any of Erk1 (MAPK3) {active, O-phospho-L-threonine at 201, O4'-phospho-L-tyrosine at 203}, Erk2 (MAPK1) {active, O-phospho-L-threonine at 182, O4'-phospho-L-tyrosine at 184}
References, PMID: 15843522
Leads to: cell cycle

26. Complex assembly
Inputs: Rap1 (TERF2IP) + TRF2 (TERF2) + TIN2 (TINF2) + TRF1 (TERF1) + TPP1 (ACD) + POT1
Outputs: Shelterin Complex
Where:
  Shelterin Complex = complex of TRF1 (TERF1), POT1, TRF2/Rap1 (TERF2), TPP1 (ACD), TIN2 (TINF2)
References, PMID: 16166375, 10850490, 15316005
Leads to: step 27

27. Complex assembly
Inputs: Apollo (DCLRE1B) + Shelterin Complex
Outputs: Shelterin Complex/Apollo
Where:
  Shelterin Complex/Apollo = complex of TRF1 (TERF1), POT1, TRF2/Rap1 (TERF2), TPP1 (ACD), TIN2 (TINF2), Apollo (DCLRE1B)
References, PMID: 16730176

28.
Inputs: ATM
Outputs: ATM {active, O-phospho-L-serine at 1981}
Activators (+): the process response to DNA damage stimulus
Inhibited by: ATM/TRF2
Where:
  ATM/TRF2 = complex of TRF2 (TERF2), ATM
References, PMID: 12956959
Leads to: DNA damage response signal transduction by p53 class mediator resulting in induction of apoptosis

29. Complex assembly
Inputs: Tankyrase1 (TNKS) + TRF1 (TERF1)
Outputs: TRF1/Tankyrase1
Where:
  TRF1/Tankyrase1 = complex of Tankyrase1 (TNKS), TRF1 (TERF1) {inactive}
References, PMID: 9822378, 11854288
Leads to: positive regulation of telomere maintenance

30. Complex assembly
Inputs: TERT + Ku [nucleus]
Outputs: KU/TERT [nucleus]
Where:
  Ku = complex of Ku70 (XRCC6), Ku80 (XRCC5)
  KU/TERT = complex of TERT, Ku70 (XRCC6), Ku80 (XRCC5)
References, PMID: 12377759

31. Gene expression
Product: TERT
Inhibited by: IFN-gamma/IRF1
References, PMID: 12545159

32. Gene expression
Product: TERT
Inhibited by: WT1
References, PMID: 10601322

33. Complex assembly
Inputs: TRF2 (TERF2) + PARP2
Outputs: TRF2/PARP2
Where:
  TRF2/PARP2 = complex of TRF2 (TERF2) {inactive}, PARP2
References, PMID: 10471503, 14749375

34. Complex assembly
Inputs: TRF2 (TERF2) + BLM
Outputs: TRF2/BLM {active}
Where:
  TRF2/BLM {active} = complex of TRF2 (TERF2), BLM
References, PMID: 12181313

35. Gene expression
Product: TERT
Inhibited by: Interferon type I (IFNAR2)
References, PMID: 15710386, 11110707

36. Gene expression
Product: TERT
Inhibited by: JUN/FOS [nucleus]
Where:
  JUN/FOS = complex of Jun, Fos
References, PMID: 16135795

37. Gene expression
Product: TERT
Inhibited by: E2F1
References, PMID: 11433024

38. Complex assembly
Inputs: TERT isoform 2 + HSP90 (HSP90AA1) + Dyskerin (DKC1) + TER (RNA) + p23 (PTGES3)
Outputs: Telomerase {inactive, form 3}
Where:
  Telomerase {inactive, form 3} = complex of 2 TERT isoform 2, HSP90 (HSP90AA1), p23 (PTGES3), Dyskerin (DKC1), 2 TER (RNA)
References, PMID: 11191109, 11191110

39. Gene expression
Product: TERT
Activators (+): IL2 [extracellular region]

40. Gene expression
Product: TERT
Activators (+): EGF/EGFR {active}
Where:
  EGF/EGFR {active} = complex of EGF, EGFR {O4'-phospho-L-tyrosine at 992, O4'-phospho-L-tyrosine at 1045, O4'-phospho-L-tyrosine at 1068, O4'-phospho-L-tyrosine at 1086, O4'-phospho-L-tyrosine at 1148, O4'-phospho-L-tyrosine at 1173}
References, PMID: 12037663

41. Gene expression
Product: Cyclin D1 (CCND1)
Activators (+): TERT
References, PMID: 16843438

42. Complex assembly
Inputs: TRF2 (TERF2) + WRN
Outputs: TRF2/WRN {active}
Where:
  TRF2/WRN {active} = complex of TRF2 (TERF2), WRN
References, PMID: 14712220, 12181313

43. Gene expression
Product: TERT
Inhibited by: NFX1/SIN3/HDAC complex

44. Gene expression
Product: TERT
Activators (+): SP1 | MYC [nucleus]
Inhibited by: SP3/HDAC2 | SP1/HDAC2
Where:
  SP3/HDAC2 = complex of SP3, HDAC2
  SP1/HDAC2 = complex of SP1, HDAC2
References, PMID: 12151407, 10637317

45. Gene expression
Product: TERT
Activators (+): PKC isoenzymes (PRKCA)
References, PMID: 11742099, 12681489

46.
Inputs: TER (RNA) + Ku [nucleus]
Outputs: KU/TER [nucleus]
Where:
  KU/TER = complex of Ku70 (XRCC6), TER (RNA), Ku80 (XRCC5)
References, PMID: 15824061

47. Gene expression
Product: TERT
Inhibited by: COUP-TFII (NR2F2)
References, PMID: 15331176

48. Complex assembly
Inputs: TRF2 (TERF2) + ATM
Outputs: ATM/TRF2
References, PMID: 15314656

49. Gene expression
Product: TERT
Inhibited by: Mad/Max
Where:
  Mad/Max = complex of Mad (MXD1), Max
References, PMID: 16765199

50. Complex assembly
Inputs: TERT + c-Abl (ABL1)
Outputs: TERT/c-Abl
Activators (+): the process response to DNA damage stimulus
Where:
  TERT/c-Abl = complex of c-Abl (ABL1), TERT {inactive, O4'-phospho-L-tyrosine}
References, PMID: 10837221

51. Complex assembly
Inputs: Rap1 (TERF2IP) + TRF2 (TERF2) + MRN complex
Outputs: MRN complex/TRF2/Rap1
Where:
  MRN complex = complex of 2 Mre11, 2 Rad50, Nbs1 (NBN)
  MRN complex/TRF2/Rap1 = complex of 2 Mre11, TRF2 (TERF2), 2 Rad50, Nbs1 (NBN), Rap1 (TERF2IP)
References, PMID: 10888888

52. Gene expression
Product: TERT
Activators (+): HPV-16 E6/E6AP
References, PMID: 16869756, 15655249, 15371341

Genes (70): ABL1, ACD, AKT1, ATM, BLM, CCND1, CDKN1B, DCLRE1B, DKC1, E2F1, EGF, EGFR, ESR1, FOS, HDAC1, HDAC2, HNRNPC, HSP90AA1, HUS1, IFNAR2, IFNG, IL2, IRF1, JUN, MAPK1, MAPK3, MAX, MRE11, MTOR, MXD1, MYC, NBN, NFKB1, NR2F2, NUCLEOLIN, PARP2, PINX1, POT1, PRKCA, PTGES3, Q1W5B6, RAD1, RAD50, RAD9A, RBBP4, RBBP7, RPS6KB1, SAP18, SAP30, SIN3A, SIN3B, SMAD3, SMG5, SMG6, SP1, SP3, TERF1, TERF2, TERF2IP, TERT, TGFB1, TINF2, TNKS, UBE3A, WRN, WT1, XRCC5, XRCC6, YWHAE, ZNFX1
Human papillomavirus 16 genes: E6